Selenium micronutrient network
Organism: Rattus norvegicus. WikiPathways WP1310.
This pathway was inferred from Homo sapiens pathway WP15(r29615)] with a 55% conversion rate.
Classified as: selenoamino acid metabolic pathway

The selenium-centred micronutrient biological network. The most relevant biochemical processes related to selenium in the context of metabolism, oxidation and inflammation are represented. Also, the compartmental separation (intracellular vs. plasma) is presented, identifying the selenium centred plasma metabolome.
A selenoprotein database exists at selenodb.org.

Steps of the pathway:
- Iron leads to Heme
- Iron leads to Iron
- Heme leads to Cat
- Heme leads to Tbxas1
- Heme leads to Ptgis
- Heme leads to Ptgds
- COX1 leads to PGG2
- COX1 leads to PGE3
- PGG2 leads to Endoperoxidase
- Endoperoxidase leads to PGH2
- Endoperoxidase leads to PGG3
- PGH2 leads to Ptges
- PGH2 leads to Tbxas1
- PGH2 leads to Ptgis
- PGH2 leads to Ptgds
- PGH2 leads to PGFS
- Ptges leads to PGH3
- Ptges leads to PGE2
- PGE2 leads to PGE2
- Tbxas1 leads to Thromboxane B2
- Ptgis leads to PGI2
- PGI2 leads to PGI2
- Ptgds leads to PGD2
- PGD2 leads to PGD2
- PGFS leads to PGF2a
- PGF2a leads to PGF2a
- PGG3 leads to Ptges
- PGE3 leads to Endoperoxidase
- Niacin leads to NADPH
- Niacin leads to NADP
- NADPH leads to NADPH
- NADP leads to Gsr
- NADP leads to NADP
- Gsr leads to NADPH
- Gsr leads to Glutathione
- Glutathione leads to Gpx3
- Glutathione leads to Glutathione
- COX2 leads to PGG2
- COX2 leads to PGE3
- Leukotriene A4 leads to Leukotriene B4
- Leukotriene A4 leads to Leukotriene C4
- Leukotriene B4 leads to Leukotriene B4
- Leukotriene C4 leads to Leukotriene D4
- Leukotriene C4 leads to Leukotriene C4
- Leukotriene D4 leads to Leukotriene E4
- Leukotriene D4 leads to Leukotriene D4
- Leukotriene E4 leads to Leukotriene F4
- Leukotriene E4 leads to LeukotrieneE4
- Cat leads to O₂
- Cat leads to H₂O
- Manganese leads to Sod1
- H₂O₂ leads to Gpx1
- Gpx1 leads to glutathione disulfide
- Zinc leads to Sod1
- Zinc leads to SelR
- Zinc leads to Zinc
- Copper leads to Sod1
- Copper leads to Copper
- LA (n-6) leads to Fads2
- Fads2 leads to Fads1
- Fads1 leads to AA (n-6)
- Fads1 leads to EPA (n-3)
- AA (n-6) leads to COX1
- AA (n-6) leads to COX2
- AA (n-6) leads to d4 desaturase
- d4 desaturase leads to DHA (n-3)
- d4 desaturase leads to C22:5 (n-6)
- DHA (n-3) leads to DHA (n-3)
- C22:5 (n-6) leads to C22:5 (n-6)
- EPA (n-3) leads to COX1
- EPA (n-3) leads to COX2
- EPA (n-3) leads to d4 desaturase
- Selenium leads to Selk (Selenok)
- Selenium leads to Gpx6
- Selenium leads to TRXR 2
- Selenium leads to SelW
- Selenium leads to SelR
- Selenium leads to Alox5
- Selenium leads to Selenium
- Selk (Selenok) leads to ROS (dashed line)
- F2-Isoprostane leads to iPF2-alpha
- Gpx6 leads to H₂O
- TRXR 2 leads to Thioredoxin
- Thioredoxin leads to Uric acid
- Thioredoxin leads to Lipoic acid
- Thioredoxin leads to Ascorbic acid
- Thioredoxin leads to a-Tocopherol
- Uric acid leads to ROS (dashed line)
- Uric acid leads to Xanthine
- Uric acid leads to Uric Acid
- Xanthine leads to Xdh
- Xdh leads to Hypoxanthine
- Hypoxanthine leads to Uric acid
- Hypoxanthine leads to Hypoxanthine
- Lipoic acid leads to ROS (dashed line)
- Lipoic acid leads to Sod1 (dashed line)
- Ascorbic acid leads to ROS (dashed line)
- Ascorbic acid leads to Sod1 (dashed line)
- Ascorbic acid leads to Ascorbic acid
- a-Tocopherol leads to Sod1 (dashed line)
- a-Tocopherol leads to COX1
- a-Tocopherol leads to COX2
- a-Tocopherol leads to Alox5
- a-Tocopherol leads to a-tocopherol
- Alox5 leads to 5-HPETE
- Alox5 leads to Lipoxin A4
- Alox5 leads to Lipoxin B4
- Lipoxin A4 leads to Lipoxin A4
- SelW leads to Glutathione
- Selenium leads to Sepp1 (Selenop)
- Sepp1 (Selenop) leads to RNS
- ALA (n-3) leads to Fads2
- Vitamin B12 leads to Mtr
- Vitamin B12 leads to Vitamin B12
- Mtr leads to Methionine
- Methionine leads to Methionine
- 15-HETE leads to Alox5
- 15-HETE leads to 15-HETE
- Thromboxane A2 leads to Thromboxane B2
- Thromboxane A2 leads to Tromboxane A2
- Pyridoxal 5'-phosphate leads to Pyridoxal 5'-phosphate
- PNPO leads to Pyridoxal 5'-phosphate
- FMN leads to PNPO
- FMN leads to Riboflavin
- FMN leads to FAD
- Riboflavin leads to FMN
- FAD leads to Xdh
- FAD leads to FMN
- FAD leads to Mthfr
- FAD leads to Kmo
- Mthfr leads to Folic acid
- Folic acid leads to Homocysteine
- Folic acid leads to Folic acid
- Homocysteine leads to ROS
- Homocysteine leads to Mtr
- Homocysteine leads to Homocysteine
- Cysteine leads to Cysteine
- Kmo leads to Mthfr
- Kmo leads to Tryptophan

Also drawn, without a connecting line: Lipoic acid; B; T (Tbxt); Gpx2; Gpx4; T; TRXR 1; TRXR 3; IE; TN

Gene products (32): Gpx1, TRXR 2, Ptgds, FMN, Alox5, COX1, Gsr, SelR, Pnpo, Ptgis, Sod1, Ptges, Tbxas1, Mthfr, Tbxt, Thioredoxin, Kmo, TRXR 1, Gpx2, Fads2, SelW, Selenop, Gpx6, TRXR 3, Selenok, Xdh, Mtr, Fads1, COX2, Cat, Gpx3, Gpx4

Small molecules: ALA (n-3) (HMDB0001388), PGG3, glutathione disulfide (HMDB0000656), C22:5 (n-6) (HMDB0001976), Thromboxane B2 (HMDB0003252), NADP (HMDB0000217), NADPH (HMDB0000221), Glutathione (HMDB0000125), Uric Acid (HMDB0000289), Leukotriene C4 (HMDB0001198), B, RNS, Riboflavin (HMDB0000244), Leukotriene F4 (HMDB0006465), Leukotriene A4 (HMDB0001337), Folic acid (HMDB0000121), T, Vitamin B12 (HMDB0002174), Leukotriene D4 (HMDB0003080), Tromboxane A2 (HMDB0001452), Leukotriene E4 (HMDB0002200), iPF2-alpha (HMDB0004659), PGD2 (HMDB0001403), Leukotriene B4 (HMDB0001085), Lipoic acid, Methionine (HMDB0000696), F2-Isoprostane (HMDB0004659), AA (n-6) (HMDB0001043), Ascorbic acid (HMDB0000044), H₂O (HMDB0002111), Xanthine (HMDB0000292), a-tocopherol (HMDB0001893), LA (n-6) (HMDB0000673), PGE2, Methionine sulfoxide (HMDB0002005), PGI2 (HMDB0001335), EPA (n-3) (HMDB0001999), a-Tocopherol (HMDB0001893), Pyridoxal 5'-phosphate (HMDB0001491), PGH2 (HMDB0001381), Iron (HMDB0000692), Homocysteine (HMDB0000742), Uric acid, Zinc (HMDB0015532), LeukotrieneE4 (HMDB0002200), PGF2a (HMDB0001139), O₂ (HMDB0001377), IE, Heme (HMDB0003178), Manganese (HMDB0001333), Tryptophan (HMDB0000929), 15-HETE (HMDB0011134), PGH3, Selenium (HMDB0001349), TN, 5-HPETE (HMDB0001193), Hypoxanthine (HMDB0000157), Lipoic acid (HMDB0001451), Lipoxin B4 (HMDB0005082), Thromboxane A2 (HMDB0001452), H₂O₂ (HMDB0003125), DHA (n-3) (HMDB0002183), Lipoxin A4 (HMDB0004385), PGG2 (HMDB0003235), FAD (HMDB0001248), Cysteine (HMDB0000574), Niacin (HMDB0001406), Copper (HMDB0000657), ROS (Wikidata Q424361), PGE3 (HMDB0002664)

Diagram labels: INTRACELULAR; PLASMA; Positive effect; INORGANIC ION; Negative effect; Binding; METABOLITE; Transformation; Influence on expression; GENERIC ENZYME; Transport; Unspecified interactions; REACTION; GENERIC BINDING PROTEIN
Literature for components:
- Leukotriene F4: PMID 6300970
- ROS: PMID 14726604
References:
- Guzik TJ et al. (2003) Nitric oxide and superoxide in inflammation and immune regulation. J Physiol Pharmacol.. PMID 14726604
- Denis D et al. (1982) Synthesis and biological activities of leukotriene F4 and leukotriene F4 sulfone. Prostaglandins.. PMID 6300970